Organism: Bos taurus
Type: enzyme
EC: 3.2.1.17
General function: Involved in lysozyme activity
Specific function: Lysozymes have primarily a bacteriolytic function; those in tissues and body fluids are associated with the monocyte-macrophage system and enhance the activity of immunoagents.

Associated metabolites:
N-Acetyl-D-glucosamine; Chitin

Protein: Lysozyme C-1 (gene LYZ1, UniProt Q06285, BMDBP00707)